zirconium oxide
Mus musculus, Comparative Toxicogenomics Database, MeSH C028541

Zirconium oxide analog results in decreased expression of protein:
- Arhgdib (PMID 23882024)

Zirconium oxide analog results in increased expression of protein:
- Ftl1 (PMID 23882024)

Effects on cell and tissue processes:
- zirconium oxide results in increased positive regulation of apoptotic process, in Fibroblasts, Cell Line (PMID 30273565)
